Kallmann syndrome
Organism: Homo sapiens. WikiPathways WP5074.
Classified as: disease pathway; Kallmann syndrome

Pathway for Kallmann's Syndrome, linking various proteins to phenotypes related to the syndrome.

Interactions:
- ANOS1 binds HS + HS:ANOS1 complex
- ANOS1 binds FGFR1c
- ANOS1 binds HS:ANOS1 complex (PMID 29186351)
- ANOS1 => ANOS1:FGFR1c complex
- HS stimulates FGF:FGFR1c complex
- FGF:FGFR1c complex => FGFR1c {P} (catalysed by ATP)
- HS:ANOS1 complex stimulates FGF:FGFR1c complex
- ANOS1:FGFR1c complex -| FGF:FGFR1c complex
- ASCL1 -> PROKR2 (PMID 23596439)
- PROKR2 -| Prokineticin-2 (PROK2) (PMID 17054399)
- Prokineticin-2 (PROK2) -> Cell migration
- Cell migration -> GNRH (GNRH1)
- PROK2 drives transcription or translation of PROKR2
- CHD7 => OTX2 (PMID 26411921)
- OTX2 -| FGF8 (PMID 26411921)
- FGF8 binds FGF8:FGFR1c {P} complex (stimulated by HS)
- FGF8:FGFR1c {P} complex -> GNRH (GNRH1)
- FGF8:FGFR1c {P} complex modifies FRS2 {P} (PMID 15863030)
- FGF8:FGFR1c {P} complex modifies PLC (PMID 15863030)
- FRS2 {P} binds GRB2:PTPN11 complex (PMID 15863030)
- GRB2:PTPN11 complex stimulates PIK3CA (PMID 15863030)
- GRB2:PTPN11 complex => MAPK1 {P} (PMID 15863030)
- PIK3CA stimulates AKT1 (PMID 15863030)
- AKT1 stimulates Proliferation Survival (PMID 21664428)
- MAPK1 {P} => MAP2K2 {P}
- MAP2K2 {P} stimulates Proliferation Differentiation (PMID 21664428)
- PLC stimulates IP3 (PMID 15863030)
- PLC stimulates DAG (PMID 15863030)
- IP3 stimulates Ca²⁺
- Ca²⁺ binds PKC
- PKC stimulates Proliferation Differentiation Survival Cytoskeletal organization Migration (PMID 21664428)
- DAG binds PKC
- Testosterone:Inhibitin complex -> Hypothalamus
- Testosterone:Inhibitin complex -> Pituitary gland
- Hypothalamus -> Neurogenin-1 (NEUROG1) + ASCL1 (PMID 32273485)
- Hypothalamus -> Pituitary gland
- Neurogenin-1 (NEUROG1) -> PROKR2 (PMID 23596439)
- Pituitary gland is linked to LH (LHB):FSH complex
- Estradiol -> Hypothalamus
- Estradiol -> Pituitary gland
- Ovaries is linked to Estrogen + Egg cell
- Testes is linked to Testosterone + Sperm cells
- CHD7 -| SEMA3E (PMID 26411921)
- SEMA3E binds PLXND1 (PMID 25985275)
- PLXND1 -> PIK3CA (PMID 25985275)
- OLIG2 stimulates CHD7
- OLIG2 -> ZFP24
- CHD7 -| OLIG2
- CHD7 stimulates Myelination
- Myelination -> Cell migration
- ZFP24 -> ZFP24
- ZFP24 binds SOX10
- ZFP24 binds SOX10:MYRF complex
- ZFP24 binds Myelination
- SOX10 -> OLIG2
- SOX10 => SOX10:MYRF complex (inhibited by TMEM98)
- SOX10:MYRF complex -> Myelination

Also drawn, without a connecting line: Gene; Gene {P}; Broadening of hips Menstruation begins Development of breasts Pubic & axiliary hair; Voice breaks Growth of muscle tissue Enlargement of genitalia Facial, pubic & axiliary hair

Genes and proteins (25): MAPK1, PROK2, PLXND1, CHD7, SEMA3E, SOX10, OTX2, ASCL1, MYRF, GRB2, PROKR2, AKT1, FGF8, PKC, PTPN11, NEUROG1, FRS2, FGFR1, MAP2K2, PIK3CA, TMEM98, OLIG2, ANOS1, LHB, GNRH1

Metabolites: ATP, HS, IP3, Estradiol, DAG, Hypothalamus, Ca²⁺, Testosterone, Estrogen, FSH, Progesterone

Diagram labels: Mutation; Complex; Phosphorilated state; Expressed via circadian rhythm; Suprachiasmatic nuclei
References:
- Aslanpour S et al. (2020) Neurog2Acts as a Classical Proneural Gene in the Ventromedial Hypothalamus and Is Required for the Early Phase of Neurogenesis. J Neurosci. PMID 32273485
- Dodé C et al. (2006) Kallmann syndrome: mutations in the genes encoding prokineticin-2 and prokineticin receptor-2. PLoS Genet. PMID 17054399
- Miraoui H et al. (2011) Role of fibroblast growth factor (FGF) signaling in the neuroendocrine control of human reproduction. Mol Cell Endocrinol. PMID 21664428
- Dodé C et al. (2013) PROK2/PROKR2 Signaling and Kallmann Syndrome. Front Endocrinol (Lausanne). PMID 23596439
- FGFR1c:KAL1 [plasma membrane] Reactome R-HSA-5654346.1.
- Fabregat A, Sidiropoulos K, Viteri G, Marin-Garcia P, Ping P, Stein L, DÉustachio P, Hermjakob H (2018) Reactome diagram viewer: data structures and strategies to boost performance PubMed. PMID 29186351
- Eswarakumar VP et al. (2005) Cellular signaling by fibroblast growth factor receptors. Cytokine Growth Factor Rev. PMID 15863030
- Cariboni A et al. (2015) Dysfunctional SEMA3E signaling underlies gonadotropin-releasing hormone neuron deficiency in Kallmann syndrome. J Clin Invest. PMID 25985275
- Basson MA et al. (2015) Functional Insights into Chromatin Remodelling from Studies on CHARGE Syndrome. Trends Genet. PMID 26411921